OptFlux repository model iIN800: Sterol biosynthesis
Organism: Saccharomyces cerevisiae S288C
34 reactions and 26 genes.

1. Mevalonate kinase (ERG12_2), EC 2.7.1.36
   (R)-mevalonate_C6H12O4 + CTP_C9H16N3O14P3 → (R)-5-phosphomevalonate_C6H13O7P + CDP_C9H15N3O11P2  (cytosol)
   Genes: ERG12 [YMR208W]

2. Phosphomevalonate kinase (ERG8), EC 2.7.4.2
   (R)-5-phosphomevalonate_C6H13O7P + ATP_C10H16N5O13P3 → ADP_C10H15N5O10P2 + (R)-5-diphosphomevalonate_C6H14O10P2  (cytosol)
   Genes: ERG8 [YMR220W]

3. Diphosphomevalonate decarboxylase (MVD1), EC 4.1.1.33
   (R)-5-diphosphomevalonate_C6H14O10P2 + ATP_C10H16N5O13P3 → ADP_C10H15N5O10P2 + phosphate_H3O4P + isopentenyl diphosphate_C5H12O7P2 + CO2_CO2  (cytosol)
   Genes: MVD1 [YNR043W]

4. Dimethylallyltranstransferase (ERG20_1), EC 2.5.1.1
   isopentenyl diphosphate_C5H12O7P2 + dimethylallyl diphosphate_C5H12O7P2 → geranyl diphosphate_C10H20O7P2 + diphosphate_H4O7P2  (cytosol)
   Genes: ERG20 [YJL167W]

5. Geranyltranstransferase (ERG20_2), EC 2.5.1.10
   geranyl diphosphate_C10H20O7P2 + isopentenyl diphosphate_C5H12O7P2 → 2-trans,6-trans-farnesyl diphosphate_C15H28O7P2 + diphosphate_H4O7P2  (cytosol)
   Genes: ERG20 [YJL167W]

6. Squalene synthetase (ERG9_1), EC 2.5.1.21
   2 2-trans,6-trans-farnesyl diphosphate_C15H28O7P2 → presqualene diphosphate_C30H52O7P2 + diphosphate_H4O7P2  (cytosol)
   Genes: ERG9 [YHR190W]

7. Squalene synthetase (ERG9_2), EC 2.5.1.21
   presqualene diphosphate_C30H52O7P2 + NADPH_C21H30N7O17P3 → squalene_C30H50 + diphosphate_H4O7P2 + NADP(+)_C21H28N7O17P3  (cytosol)
   Genes: ERG9 [YHR190W]

8. Squalene monooxygenase (ERG1), EC 1.14.99.7
   oxygen + squalene_C30H50 + NADP(+)_C21H28N7O17P3 → (S)-2,3-epoxysqualene_C30H50O + NADPH_C21H30N7O17P3  (cytosol)
   Genes: ERG1 [YGR175C]

9. Lanosterol synthase (ERG7), EC 5.4.99.7
   (S)-2,3-epoxysqualene_C30H50O → lanosterol_C30H50O  (cytosol)
   Genes: ERG7 [YHR072W]

10. Cytochrome P450 51 (ERG11), EC 1.14.13.70
   oxygen + NADPH_C21H30N7O17P3 + lanosterol_C30H50O → 4,4-dimethylcholesta-8,14,24-trienol_C29H46O + NADP(+)_C21H28N7O17P3  (cytosol)
   Genes: ERG11 [YHR007C]

11. C-14 sterol reductase (ERG24), EC 1.3.1.70
   4,4-dimethylcholesta-8,14,24-trienol_C29H46O + NADPH_C21H30N7O17P3 → 4,4-dimethylzymosterol_C29H48O + NADP(+)_C21H28N7O17P3  (cytosol)
   Genes: ERG24 [YNL280C]

12. C-4 methylsterol oxidase (ERG25_1), EC 1.14.13.72
   3 oxygen + 4,4-dimethylzymosterol_C29H48O → intermediate methylzymosterol I  (cytosol)
   Genes: ERG25 [YGR060W]

13. Sterol-4-alpha-carboxylate 3-dehydrogenase, decarboxylating (ERG26_1), EC 1.1.1.170
   intermediate methylzymosterol I → intermediate methylzymosterol II + CO2_CO2  (cytosol)
   Genes: ERG26 [YGL001C]

14. 3-keto-steroid reductase (ERG27_1), EC 1.1.1.270
   intermediate methylzymosterol II + NADPH_C21H30N7O17P3 → 4alpha-methylzymosterol_C28H46O + NADP(+)_C21H28N7O17P3  (cytosol)
   Genes: ERG27 [YLR100W]

15. C-4 methylsterol oxidase (ERG25_2), EC 1.14.13.72
   3 oxygen + 4alpha-methylzymosterol_C28H46O → intermediate zymosterol I  (cytosol)
   Genes: ERG25 [YGR060W]

16. Sterol-4-alpha-carboxylate 3-dehydrogenase, decarboxylating (ERG26_2), EC 1.1.1.170
   intermediate zymosterol I → intermediate zymosterol II + CO2_CO2  (cytosol)
   Genes: ERG26 [YGL001C]

17. 3-keto-steroid reductase (ERG27_2), EC 1.1.1.270
   intermediate zymosterol II + NADPH_C21H30N7O17P3 → zymosterol_C27H44O + NADP(+)_C21H28N7O17P3  (cytosol)
   Genes: ERG27 [YLR100W]

18. 3-hydroxy-3-methylglutaryl-coenzyme A reductase 2 (HMG2), EC 1.1.1.34
   coenzyme A_C21H36N7O16P3S + (R)-mevalonate_C6H12O4 + 2 NADP(+)_C21H28N7O17P3 ⇌ (S)-3-hydroxy-3-methylglutaryl-CoA_C27H44N7O20P3S + 2 NADPH_C21H30N7O17P3  (cytosol)
   Genes: HMG2 [YLR450W]

19. 3-hydroxy-3-methylglutaryl-coenzyme A reductase 1 (HMG1), EC 1.1.1.34
   coenzyme A_C21H36N7O16P3S + (R)-mevalonate_C6H12O4 + 2 NADP(+)_C21H28N7O17P3 ⇌ (S)-3-hydroxy-3-methylglutaryl-CoA_C27H44N7O20P3S + 2 NADPH_C21H30N7O17P3  (cytosol)
   Genes: HMG1 [YML075C]

20. Hydroxymethylglutaryl-CoA synthase (HMGS), EC 2.3.3.10
   coenzyme A_C21H36N7O16P3S + (S)-3-hydroxy-3-methylglutaryl-CoA_C27H44N7O20P3S ⇌ acetyl-CoA_C23H38N7O17P3S + acetoacetyl-CoA_C25H40N7O18P3S  (cytosol)
   Genes: ERG13 [YML126C]

21. Delta(24(24(1)))-sterol reductase (ERG4), EC 1.3.1.71
   ergosta-5,7,22,24(28)-tetraen-3beta-ol_C28H42O + NADPH_C21H30N7O17P3 → ergosterol_C28H44O + NADP(+)_C21H28N7O17P3  (cytosol)
   Genes: ERG4 [YGL012W]

22. Sterol O-acyltransferase 2 (ARE2), EC 2.3.1.26
   acyl CoAs + ergosterol_C28H44O → coenzyme A_C21H36N7O16P3S + ergosterol ester_C29H43O2R  (cytosol)
   Genes: ARE2 [YNR019W]

23. Sterol esterase 2 (YEH2), EC 3.1.1.13
   ergosterol ester_C29H43O2R → acyl acids + ergosterol_C28H44O  (cytosol)
   Genes: YEH2 [YLR020C]

24. Sterol O-acyltransferase 1 (ARE1), EC 2.3.1.26
   acyl CoAs + ergosterol_C28H44O → coenzyme A_C21H36N7O16P3S + ergosterol ester_C29H43O2R  (cytosol)
   Genes: ARE1 [YCR048W]

25. Sterol esterase 1 (YEH1)
   ergosterol ester_C29H43O2R → acyl acids + ergosterol_C28H44O  (cytosol)
   Genes: YEH1 [YLL012W]

26. Sterol esterase TGL1 (TGL1), EC 3.1.1.13
   ergosterol ester_C29H43O2R → acyl acids + ergosterol_C28H44O  (cytosol)
   Genes: TGL1 [YKL140W]

27. C-5 sterol desaturase (ERG3), EC 1.3.3.-
   oxygen + episterol_C28H46O + NADPH_C21H30N7O17P3 → 5,7,24(28)-ergostatrienol_C28H45O + NADP(+)_C21H28N7O17P3  (cytosol)
   Genes: ERG3 [YLR056W]

28. Cytochrome P450 61 (ERG5), EC 1.14.14.-
   oxygen + 5,7,24(28)-ergostatrienol_C28H45O + NADPH_C21H30N7O17P3 → ergosta-5,7,22,24(28)-tetraen-3beta-ol_C28H42O + NADP(+)_C21H28N7O17P3  (cytosol)
   Genes: ERG5 [YMR015C]

29. Sterol 24-C-methyltransferase (ERG6), EC 2.1.1.41
   S-adenosyl-L-methionine_C15H22N6O5S + zymosterol_C27H44O → fecosterol_C28H46O + S-adenosyl-L-homocysteine_C14H20N6O5S  (cytosol)
   Genes: ERG6 [YML008C]

30. C-8 sterol isomerase (ERG2), EC 5.-.-.-
   fecosterol_C28H46O → episterol_C28H46O  (cytosol)
   Genes: ERG2 [YMR202W]

31. Isopentenyl-diphosphate Delta-isomerase (IDI1), EC 5.3.3.2
   isopentenyl diphosphate_C5H12O7P2 ⇌ dimethylallyl diphosphate_C5H12O7P2  (cytosol)
   Genes: IDI1 [YPL117C]

32. Mevalonate kinase (ERG12_1), EC 2.7.1.36
   (R)-mevalonate_C6H12O4 + ATP_C10H16N5O13P3 → (R)-5-phosphomevalonate_C6H13O7P + ADP_C10H15N5O10P2  (cytosol)
   Genes: ERG12 [YMR208W]

33. Mevalonate kinase (ERG12_4), EC 2.7.1.36
   (R)-mevalonate_C6H12O4 + UTP_C9H15N2O15P3 → (R)-5-phosphomevalonate_C6H13O7P + UDP_C9H14N2O12P2  (cytosol)
   Genes: ERG12 [YMR208W]

34. Mevalonate kinase (ERG12_3), EC 2.7.1.36
   GTP_C10H16N5O14P3 + (R)-mevalonate_C6H12O4 → GDP_C10H15N5O11P2 + (R)-5-phosphomevalonate_C6H13O7P  (cytosol)
   Genes: ERG12 [YMR208W]